RAB32: pathway-derived functional interactions
Reactome functional interaction network. Organism: Homo sapiens.

RAB32 is acted on by [catalysis] HPS1, HPS4.
RAB32 is functionally linked, without direction, to [same complex] CHM, CHML, GDI1, GDI2.